(E)-ferulate + UDP-alpha-D-glucuronate = (E)-4-O-(beta-D-glucuronosyl)-ferulate + UDP + H(+)
Rhea reaction RHEA:79951

Participants:
- (E)-ferulate [trans-ferulate]: CHEBI:29749; formula C10H9O4, charge -1; SMILES COc1cc(/C=C/C(=O)[O-])ccc1O
- UDP-alpha-D-glucuronate [UDP-α-D-glucuronate(3−)]: CHEBI:58052; formula C15H19N2O18P2, charge -3; SMILES O=C([O-])[C@H]1O[C@H](OP(=O)([O-])OP(=O)([O-])OC[C@H]2O[C@@H](n3ccc(=O)[nH]c3=O)[C@H](O)[C@@H]2O)[C@H](O)[C@@H](O)[C@@H]1O
- (E)-4-O-(beta-D-glucuronosyl)-ferulate [(E)-4-O-(β-D-glucuronosyl)-ferulate(2−)]: CHEBI:231331; formula C16H16O10, charge -2; SMILES COc1cc(/C=C/C(=O)[O-])ccc1O[C@@H]1O[C@H](C(=O)[O-])[C@@H](O)[C@H](O)[C@H]1O
- UDP [UDP(3−)]: CHEBI:58223; formula C9H11N2O12P2, charge -3; SMILES O=c1ccn([C@@H]2O[C@H](COP(=O)([O-])OP(=O)([O-])[O-])[C@@H](O)[C@H]2O)c(=O)[nH]1
- H(+) [hydron]: CHEBI:15378; formula H, charge 1; SMILES [H+]
Reaction SMILES (left to right): COC1=C(O)C=CC(/C=C/C(=O)[O-])=C1.O=C1C=CN([C@@H]2O[C@H](COP(=O)([O-])OP(=O)([O-])O[C@H]3O[C@H](C(=O)[O-])[C@@H](O)[C@H](O)[C@H]3O)[C@@H](O)[C@H]2O)C(=O)N1>>COC1=C(O[C@@H]2O[C@H](C(=O)[O-])[C@@H](O)[C@H](O)[C@H]2O)C=CC(/C=C/C(=O)[O-])=C1.O=C1C=CN([C@@H]2O[C@H](COP(=O)([O-])OP(=O)([O-])[O-])[C@@H](O)[C@H]2O)C(=O)N1.[H+]
Status: approved, chemically balanced.

Enzymes curated in Swiss-Prot (16 proteins, 4 organisms):
- Homo sapiens (Human): UGT1A9, UDP-glucuronosyltransferase 1A9 (O60656; physiological direction left-to-right; experimental; PMID:21422672); UGT2B7, UDP-glucuronosyltransferase 2B7 (P16662; physiological direction left-to-right; experimental; PMID:21422672); UGT1A6, UDP-glucuronosyltransferase 1A6 (P19224; physiological direction left-to-right; experimental; PMID:21422672); UGT1A1, UDP-glucuronosyltransferase 1A1 (P22309; physiological direction left-to-right; experimental; PMID:21422672); UGT1A3, UDP-glucuronosyltransferase 1A3 (P35503; physiological direction left-to-right; experimental; PMID:21422672); UGT1A10, UDP-glucuronosyltransferase 1A10 (Q9HAW8; physiological direction left-to-right; experimental; PMID:21422672); UGT1A8, UDP-glucuronosyltransferase 1A8 (Q9HAW9; physiological direction left-to-right; experimental; PMID:21422672)
- Mus musculus (Mouse): Ugt1a9, UDP-glucuronosyltransferase 1A9 (Q62452; physiological direction left-to-right; by similarity); Ugt1a1, UDP-glucuronosyltransferase 1A1 (Q63886; physiological direction left-to-right; by similarity); Ugt1a6, UDP-glucuronosyltransferase 1A6 (Q64435; physiological direction left-to-right; by similarity)
- Oryctolagus cuniculus (Rabbit): UGT1, UDP-glucuronosyltransferase 1A6 (Q28611; physiological direction left-to-right; by similarity)
- Rattus norvegicus (Rat): Ugt1a6, UDP-glucuronosyltransferase 1A6 (P08430; physiological direction left-to-right; by similarity); Ugt2b7, UDP-glucuronosyltransferase 2B7 (Q62789; physiological direction left-to-right; by similarity); Ugt1a1, UDP-glucuronosyltransferase 1A1 (Q64550; physiological direction left-to-right; by similarity); Ugt1a8, UDP-glucuronosyltransferase 1A8 (Q64634; physiological direction left-to-right; by similarity); Ugt1a3, UDP-glucuronosyltransferase 1A3 (Q64637; physiological direction left-to-right; by similarity)

Literature: PMID:21422672
